IL27-mediated signaling events
Source: NCI Pathway Interaction Database, through Pathway Commons. Organism: Homo sapiens.
The pairs below are inferred automatically from reactions and complexes. Any citations are for those, not for the pair itself.

Binary relations derived from the pathway's reactions:
- EBI3 changes the state of STAT1 [PMID 9454765, 12023369, 12734330, 14565860, 14657353, 18292512 and 2 more]; STAT3 [PMID 8782827, 10201984, 12023369, 14565860, 14657353, 15522880 and 3 more]; STAT4 [PMID 7638186, 7722452, 9890938, 11894097, 12023369, 12874225 and 5 more].
- IFNG changes the state of STAT1 [PMID 1281555, 7514165, 7537214, 7657660, 7690989, 8156998 and 14 more].
- Each of IL12A, IL12RB2 changes the state of STAT1 [PMID 9454765, 10201984, 12023369, 12734330, 14657353, 24058793]; STAT4 [PMID 7638186, 7722452, 9890938, 11894097, 12023369, 12874225 and 6 more].
- Each of IL12B, IL12RB1 changes the state of STAT3 [PMID 7722452, 8782827, 9038232, 10201984, 11114383, 12023369 and 5 more]; STAT4 [PMID 7638186, 7722452, 9890938, 11114383, 11894097, 12023369 and 5 more].
- Each of IL27, IL27RA changes the state of STAT1 [PMID 9454765, 12023369, 12734330, 14565860, 14657353, 18292512 and 1 more]; STAT3 [PMID 8782827, 10201984, 12023369, 14565860, 14657353, 15522880 and 3 more].
- IL6ST changes the state of STAT1 [PMID 1281555, 7510216, 7512451, 7514165, 7537214, 7690989 and 19 more]; STAT3 [PMID 7510216, 7512451, 7537214, 7678052, 8140422, 8164674 and 25 more]; STAT4 [PMID 7638186, 7722452, 9890938, 11894097, 12023369, 12874225 and 2 more].
- JAK1 changes the state of STAT1 [PMID 1281555, 7510216, 7512451, 7514165, 7521688, 7537214 and 183 more].
- JAK2 changes the state of STAT1 [PMID 1281555, 7510216, 7512451, 7514165, 7521688, 7537214 and 187 more]; STAT3 [PMID 7510216, 7512451, 7521688, 7574495, 7722452, 8140422 and 466 more]; STAT4 [PMID 7638186, 7722452, 9153303, 9890938, 10415122, 11114383 and 16 more]; STAT5A [PMID 7521688, 7537213, 7608147, 7720707, 7744007, 8197455 and 182 more].
- TYK2 changes the state of STAT1 [PMID 7510216, 7512451, 7521688, 8140422, 8197134, 8232552 and 170 more]; STAT2 [PMID 9153303, 12039028, 12040185, 14550502, 15166220, 18830264]; STAT3 [PMID 7510216, 7512451, 7521688, 7722452, 8140422, 8626374 and 50 more]; STAT4 [PMID 7638186, 7722452, 9153303, 9890938, 10415122, 11114383 and 14 more]; STAT5A [PMID 7521688, 8977235, 9153303, 9226159, 9454765, 9864153 and 8 more].
- Each of EBI3, IL27, IL27RA controls phosphorylation of STAT1 [PMID 9454765, 12023369, 12734330, 14657353]; STAT2; STAT3 [PMID 8782827, 10201984, 12023369, 14657353, 15522880, 16622035]; STAT4 [PMID 7638186, 7722452, 9890938, 11894097, 12023369, 12874225 and 1 more]; STAT5A [PMID 9454765, 12023369, 14657353, 18653779].
- IFNG controls phosphorylation of STAT1 [PMID 1281555, 7514165, 7537214, 7690989, 8156998, 8164674 and 9 more]; STAT5A [PMID 9454765, 12023369, 14657353, 18653779].
- Each of IL12A, IL12RB2 controls phosphorylation of STAT1 [PMID 9454765, 10201984, 12023369, 12734330, 14657353]; STAT3 [PMID 7722452, 8782827, 9038232, 10201984, 12023369, 14657353 and 2 more]; STAT4 [PMID 7638186, 7722452, 9890938, 11894097, 12023369, 12874225 and 2 more]; STAT5A [PMID 9454765, 12023369, 14657353, 18653779].
- Each of IL12B, IL12RB1 controls phosphorylation of STAT1 [PMID 9454765, 10201984, 12023369, 12734330, 14657353]; STAT3 [PMID 7722452, 8782827, 9038232, 10201984, 11114383, 12023369 and 3 more]; STAT4 [PMID 7638186, 7722452, 9890938, 11114383, 11894097, 12023369 and 3 more]; STAT5A [PMID 9454765, 12023369, 14657353, 18653779].
- IL2 controls phosphorylation of STAT3 [PMID 7528668, 7544001, 7568001, 7719937, 7719938, 8782827 and 8 more].
- IL6ST controls phosphorylation of STAT1 [PMID 1281555, 7514165, 7537214, 7690989, 8156998, 8164674 and 9 more]; STAT2; STAT3 [PMID 7537214, 7678052, 8140422, 8164674, 8272872, 8626374 and 15 more]; STAT4 [PMID 7638186, 7722452, 9890938, 11894097, 12023369, 12874225 and 1 more]; STAT5A [PMID 9454765, 12023369, 14657353, 18653779].
- JAK1 controls phosphorylation of STAT1 [PMID 1281555, 7510216, 7514165, 7537214, 7544001, 7690989 and 154 more].
- JAK2 controls phosphorylation of STAT1 [PMID 1281555, 7514165, 7537214, 7690989, 8156998, 8164674 and 158 more]; STAT2 [PMID 9153303, 10506573, 11369622, 12039028]; STAT3 [PMID 7722452, 8626374, 8631962, 8782827, 9038232, 9153303 and 435 more]; STAT4 [PMID 7638186, 7722452, 9153303, 9890938, 10415122, 11114383 and 10 more]; STAT5A [PMID 7537213, 7720707, 8671609, 8977232, 9153303, 9389692 and 147 more].
- TYK2 controls phosphorylation of STAT1 [PMID 7510216, 8197134, 9153303, 9454765, 9724754, 10201984 and 147 more]; STAT2 [PMID 9153303, 12039028, 12040185, 14550502]; STAT3 [PMID 7722452, 8782827, 9038232, 9153303, 10201984, 10433356 and 22 more]; STAT4 [PMID 7638186, 7722452, 9153303, 9890938, 10415122, 11114383 and 10 more]; STAT5A [PMID 9153303, 9454765, 12023369, 12039028, 14657353, 18653779].
- Each of EBI3, IL12A, IL12RB2, IL27, IL27RA, IL6ST controls transport of STAT4 [PMID 7638186, 7722452, 9890938, 11894097, 12023369, 12874225 and 1 more].
- Each of IL12B, IL12RB1 controls transport of STAT4 [PMID 7638186, 7722452, 9890938, 11114383, 11894097, 12023369 and 2 more].
- Each of JAK2, TYK2 controls transport of STAT4 [PMID 7638186, 7722452, 9153303, 9890938, 11114383, 11894097 and 3 more].
- Each of EBI3, IL27, IL27RA, IL6ST controls expression of IFNG [PMID 11057672, 11672539, 12121660, 15356135]; IL2 [PMID 16365415].
- IL12A controls expression of IFNG [PMID 11057672, 11672539, 11752121, 12121660, 15356135].
- IL12B controls expression of IFNG [PMID 11057672, 11114383, 11672539, 11752121, 12023369, 12121660 and 1 more].
- IL12RB1 controls expression of IFNG [PMID 11057672, 11114383, 11672539, 12023369, 12121660, 15356135].
- IL12RB2 controls expression of IFNG [PMID 11057672, 11672539, 12121660, 15356135].
- IL2 controls expression of IL27RA [PMID 15944269].
- Each of IL6, TGFB1 controls expression of IL17A [PMID 16906166, 16906167].
- Each of JAK2, TYK2 controls expression of IFNG [PMID 11057672, 11114383, 11672539, 12023369, 12121660, 15356135]; IL2 [PMID 16365415].
- STAT1 controls expression of GATA3 [PMID 14657353]; IL12A [PMID 14764690, 22306691]; IL12RB2, TBX21 [PMID 12734330]; IL17A [PMID 16906166, 16906167]; IL18, IL1B, TNF [PMID 14764690].
- STAT3 controls expression of IL12A, IL18 [PMID 14764690]; IL1B [PMID 14764690, 28958159, 32401414, 33798506]; TNF [PMID 14764690, 28958159].
- Found in complexes with one another: EBI3, IL27, IL27RA, IL6ST, JAK2, TYK2 [PMID 1674604, 7638186, 7722452, 10857556, 10899108, 11114383 and 13 more].
- Found in complexes with one another: IL12A, IL12B, IL12RB1, IL12RB2, JAK2, TYK2 [PMID 1554639, 7527811, 8943050, 9038232, 9498755, 10899108 and 6 more].
- Found in complexes with one another: EBI3, IL27, IL27RA, IL6ST, JAK1 [PMID 10857556, 12039028, 12040185, 12773095, 15541651, 15677447].

Genes (26): EBI3, GATA3, IFNG, IL12A, IL12B, IL12RB1, IL12RB2, IL17A, IL18, IL1B, IL2, IL27, IL27RA, IL6, IL6ST, JAK1, JAK2, STAT1, STAT2, STAT3, STAT4, STAT5A, TBX21, TGFB1, TNF, TYK2